Relations of Homo sapiens SPATA24 in Comparative Toxicogenomics Database, through Pathway Commons

SPATA24 is affected by aflatoxin B1 [PMID 27153756]; benzo[a]pyrene [PMID 27901495]; dicrotophos [PMID 28302478]; ethyl methanesulfonate [PMID 23649840]; methyl methanesulfonate [PMID 23649840]; titanium dioxide [PMID 34973136]; urethane [PMID 28818685]; vorinostat [PMID 27188386].